Relations of Homo sapiens LHX2 in Comparative Toxicogenomics Database, through Pathway Commons
Gene-to-gene relations here were derived automatically, often by joining two papers through a shared chemical. They need not mean that one gene acts on the other.

LHX2 has its expression controlled by NOG [PMID 27188386]; PIK3CA [PMID 20453058].
LHX2 is affected by (S)-colchicine [PMID 24211769]; 14-Deoxy-11,12-didehydroandrographolide [PMID 22101062]; 4,4'-sulfonyldiphenol [PMID 33476716]; 5-aza-2'-deoxycytidine [PMID 23300844]; CGP 52608 [PMID 28238834]; N(alpha)-methyl-L-tryptophan [PMID 31054353]; Resveratrol [PMID 12002526]; S-(1,2-dichlorovinyl)-L-cysteine [PMID 35811015]; Zinc deficiency [PMID 18356318]; adenine [PMID 24211769]; aflatoxin B1 [PMID 22100608, 30157460]; all-trans-retinoic acid [PMID 21934132]; amosite asbestos [PMID 29626692]; arsenite(3-) [PMID 23974009]; belinostat [PMID 26272509, 27188386]; benzo[a]pyrene [PMID 27901495, 32234424]; bis(2-ethylhexyl) phthalate [PMID 31163220]; bisphenol A [PMID 31601247]; butanal [PMID 26079696]; cisplatin [PMID 23300844, 24211769]; copper(II) sulfate [PMID 19549813]; coumestrol [PMID 19167446]; crocidolite asbestos [PMID 29626692]; dorsomorphin [PMID 27188386]; entinostat [PMID 26272509, 27188386].
LHX2 is affected by ethyl methanesulfonate [PMID 24211769]; etoposide [PMID 24211769]; fulvestrant [PMID 31601247]; hydroxyurea [PMID 24211769]; lipopolysaccharide [PMID 35811015]; mercury dibromide [PMID 26272509]; methyl methanesulfonate [PMID 24211769]; mitomycin C [PMID 24211769]; nickel sulfate [PMID 22714537]; p-chloromercuribenzoic acid [PMID 26272509]; panobinostat [PMID 26272509, 27188386]; pentanal [PMID 26079696]; phenylmercury acetate [PMID 26272509, 27188386]; rotenone [PMID 29955902]; silicon dioxide [PMID 34973136]; succimer [PMID 26378955]; sulforaphane [PMID 31838189]; tert-butyl hydroperoxide [PMID 15336504]; thapsigargin [PMID 29453283]; trichostatin A [PMID 24935251, 26272509, 27188386]; urethane [PMID 28818685]; valproic acid [PMID 23179753, 24383497, 25979313, 26272509, 27188386, 28001369 and 1 more]; vorinostat [PMID 27188386].
LHX2 is in a complex with RORA.